# FOXD3 (forkhead box D3)

Organism: Homo sapiens
Source: OmniPath curated transcription factor targets

Targets, with the resources that list them (8):
- CAPN6 (calpain 6): CollecTRI, DoRothEA, ExTRI, NTNU.Curated, TRRUST; PMID 21255642
- RND3 (Rho family GTPase 3): CollecTRI, DoRothEA, ExTRI, NTNU.Curated, TRRUST; PMID 21478267
- MITF (melanocyte inducing transcription factor): CollecTRI, DoRothEA, ExTRI, NTNU.Curated, TRRUST; PMID 19403660, 21519923
- RARB (retinoic acid receptor beta): CollecTRI, DoRothEA, TRRUST; PMID 23058321
- NDRG1 (N-myc downstream regulated 1): CollecTRI, DoRothEA, ExTRI, NTNU.Curated, TRRUST; PMID 24269992
- SPP1 (secreted phosphoprotein 1): CollecTRI, DoRothEA, ExTRI, NTNU.Curated, TRRUST; PMID 11891324
- CYFIP2 (cytoplasmic FMR1 interacting protein 2): CollecTRI, DoRothEA, TRRUST; PMID 23058321
- ZNF175 (zinc finger protein 175): CollecTRI, DoRothEA, ExTRI, GEREDB, NTNU.Curated, TFactS, TRRUST; PMID 19034670
